DvMF_1994 - Desulfovibrionales
Desulfovibrionales, RegPrecise 3

Biological process: Carbohydrate metabolism
Regulator family: GntR/Others
Regulator type: Transcription factor
Genomes: Desulfovibrio vulgaris str. Miyazaki F (5 genes); Desulfovibrio desulfuricans subsp. desulfuricans str. ATCC 27774 (2 genes)
Most common sites: GTCTTGCATAAGACATCATAC, ATCTTATATTTTTTGCAAGAC, GTCTTATACCTGATGCAATAT

Regulated gene orthologs, most conserved first:
- DvMF_2005 (Altronate hydrolase (EC 4.2.1.7)): 2 of 2 genomes (DvMF_2003, Ddes_2375)
